Rhoc: innate immunity interactions
Curated in InnateDB. Organism: Mus musculus.

Eed interacts with Rhoc (physical association). coimmunoprecipitation, stem cell, embryo, PMID 24457600; affinity chromatography technology, PMID 24457600